DRF 2519
Type: synthetic organic

Targets:
1. Peroxisome proliferator-activated receptor-α [PPARA] (agonist; pEC50 5.0; human; PMID 15140637)
2. Peroxisome proliferator-activated receptor-γ (agonist, full agonist; unknown; PMID 15140637)